Organism: Homo sapiens
Source: CollecTRI2
Regulator class: candidate transcription cofactor
Content: signed links from curated resources and from text mining of abstracts (ExTRI2); counts in brackets are statements of an increase or a decrease

Activated targets (1):
- RAC1 (Rac family small GTPase 1): ExTRI2; PMID 22151302

Targets with no sign in the literature, given a positive sign by the database's default rules (1):
- BCHE (butyrylcholinesterase): ExTRI2; PMID 21811021

Regulator: CTNND2 (catenin delta 2)
